Subunit: IFNG
Organism: Homo sapiens

Complexes listed under this subunit:
Interferon gamma complex: IFNG x2 [ComplexPortal, PDB; PMID 14755292, 14525967; PDB:1hig, PDB:1eku]